Stat4: innate immunity interactions
Curated in InnateDB. Organism: Mus musculus.

Complex of 1 interactors (transcriptional regulation). chromatin immunoprecipitation array, CD4-positive helper T cell, PMID 19710469
Complex of 3 interactors (physical interaction; Il2ra dna). chromatin immunoprecipitation assays, spleen, PMID 14660657
Gbp5 interacts with Stat4 (transcriptional regulation; Gbp5 dna). chromatin immunoprecipitation array, CD4-positive helper T cell, PMID 19710469
IFNAR1 physically interacts with Stat4 (physical interaction). gst pull down, fibrosarcoma cell line, PMID 17095088
IFNAR2 physically interacts with Stat4 (physical interaction). gst pull down, fibrosarcoma cell line, PMID 17095088; two hybrid, PMID 17095088; anti tag coimmunoprecipitation, fibrosarcoma cell line, PMID 17095088
Stat4 interacts with 1500009C09Rik (transcriptional regulation; 1500009C09Rik dna). chromatin immunoprecipitation array, CD4-positive helper T cell, PMID 19710469
Stat4 interacts with 1700012B09Rik (transcriptional regulation; 1700012B09Rik dna). chromatin immunoprecipitation array, CD4-positive helper T cell, PMID 19710469
Stat4 interacts with 1700017D01Rik (transcriptional regulation; 1700017D01Rik dna). chromatin immunoprecipitation array, T cell, PMID 19710469
Stat4 interacts with 1700028K03Rik (transcriptional regulation; 1700028K03Rik dna). chromatin immunoprecipitation array, CD4-positive helper T cell, PMID 19710469
Stat4 interacts with 1700066B19Rik (transcriptional regulation; 1700066B19Rik dna). chromatin immunoprecipitation array, CD4-positive helper T cell, PMID 19710469
Stat4 interacts with 2010002N04Rik (transcriptional regulation; 2010002N04Rik dna). chromatin immunoprecipitation array, CD4-positive helper T cell, PMID 19710469
Stat4 interacts with 2310022A10Rik (transcriptional regulation; 2310022A10Rik dna). chromatin immunoprecipitation array, CD4-positive helper T cell, PMID 19710469
Stat4 interacts with 2610002J02Rik (transcriptional regulation; 2610002J02Rik dna). chromatin immunoprecipitation array, CD4-positive helper T cell, PMID 19710469
Stat4 interacts with 3010003L21Rik (transcriptional regulation; 3010003L21Rik dna). chromatin immunoprecipitation array, CD4-positive helper T cell, PMID 19710469
Stat4 interacts with 3110082I17Rik (transcriptional regulation; 3110082I17Rik dna). chromatin immunoprecipitation array, CD4-positive helper T cell, PMID 19710469
Stat4 interacts with 4930412M03Rik (transcriptional regulation; 4930412M03Rik dna). chromatin immunoprecipitation array, CD4-positive helper T cell, PMID 19710469
Stat4 interacts with 4933430I17Rik (transcriptional regulation; 4933430I17Rik dna). chromatin immunoprecipitation array, CD4-positive helper T cell, PMID 19710469
Stat4 interacts with 9930038B18Rik (transcriptional regulation; 9930038B18Rik dna). chromatin immunoprecipitation array, CD4-positive helper T cell, PMID 19710469
Stat4 interacts with AC126552 (transcriptional regulation; AC126552 dna). chromatin immunoprecipitation array, CD4-positive helper T cell, PMID 19710469
Stat4 interacts with Abtb2 (transcriptional regulation; Abtb2 dna). chromatin immunoprecipitation array, CD4-positive helper T cell, PMID 19710469
Stat4 interacts with Acaa1a (transcriptional regulation; Acaa1a dna). chromatin immunoprecipitation array, CD4-positive helper T cell, PMID 19710469
Stat4 interacts with Acmsd (transcriptional regulation; Acmsd dna). chromatin immunoprecipitation array, CD4-positive helper T cell, PMID 19710469
Stat4 interacts with Actr2 (transcriptional regulation; Actr2 dna). chromatin immunoprecipitation array, CD4-positive helper T cell, PMID 19710469
Stat4 interacts with Adap2 (transcriptional regulation; Adap2 dna). chromatin immunoprecipitation array, T cell, PMID 19710469
Stat4 interacts with Aebp2 (transcriptional regulation; Aebp2 dna). chromatin immunoprecipitation array, CD4-positive helper T cell, PMID 19710469
Stat4 interacts with Amhr2 (transcriptional regulation; Amhr2 dna). chromatin immunoprecipitation array, CD4-positive helper T cell, PMID 19710469
Stat4 interacts with Amica1 (transcriptional regulation; Amica1 dna). chromatin immunoprecipitation array, CD4-positive helper T cell, PMID 19710469
Stat4 interacts with Ankib1 (transcriptional regulation; Ankib1 dna). chromatin immunoprecipitation array, CD4-positive helper T cell, PMID 19710469
Stat4 interacts with Ano9 (transcriptional regulation; Ano9 dna). chromatin immunoprecipitation array, CD4-positive helper T cell, PMID 19710469
Stat4 interacts with Ap3d1 (transcriptional regulation; Ap3d1 dna). chromatin immunoprecipitation array, CD4-positive helper T cell, PMID 19710469
Stat4 interacts with Apobec3 (transcriptional regulation; Apobec3 dna). chromatin immunoprecipitation array, CD4-positive helper T cell, PMID 19710469
Stat4 interacts with Arf2 (transcriptional regulation; Arf2 dna). chromatin immunoprecipitation array, CD4-positive helper T cell, PMID 19710469
Stat4 interacts with Arih1 (transcriptional regulation; Arih1 dna). chromatin immunoprecipitation array, CD4-positive helper T cell, PMID 19710469
Stat4 interacts with Atad5 (transcriptional regulation; Atad5 dna). chromatin immunoprecipitation array, T cell, PMID 19710469
Stat4 interacts with Atp2a2 (transcriptional regulation; Atp2a2 dna). chromatin immunoprecipitation array, CD4-positive helper T cell, PMID 19710469
Stat4 interacts with Atp6v0d2 (transcriptional regulation; Atp6v0d2 dna). chromatin immunoprecipitation array, CD4-positive helper T cell, PMID 19710469
Stat4 interacts with Atpbd4 (transcriptional regulation; Atpbd4 dna). chromatin immunoprecipitation array, CD4-positive helper T cell, PMID 19710469
Stat4 interacts with B3gntl1 (transcriptional regulation; B3gntl1 dna). chromatin immunoprecipitation array, CD4-positive helper T cell, PMID 19710469
Stat4 interacts with B4galnt1 (transcriptional regulation; B4galnt1 dna). chromatin immunoprecipitation array, CD4-positive helper T cell, PMID 19710469
Stat4 interacts with B4galnt4 (transcriptional regulation; B4galnt4 dna). chromatin immunoprecipitation array, CD4-positive helper T cell, PMID 19710469
Stat4 interacts with BC021614 (transcriptional regulation; BC021614 dna). chromatin immunoprecipitation array, CD4-positive helper T cell, PMID 19710469
Stat4 interacts with BC023105 (transcriptional regulation; BC023105 dna). chromatin immunoprecipitation array, CD4-positive helper T cell, PMID 19710469
Stat4 interacts with Batf3 (transcriptional regulation; Batf3 dna). chromatin immunoprecipitation array, CD4-positive helper T cell, PMID 19710469
Stat4 interacts with Bbs12 (transcriptional regulation; Bbs12 dna). chromatin immunoprecipitation array, CD4-positive helper T cell, PMID 19710469
Stat4 interacts with Bckdhb (transcriptional regulation; Bckdhb dna). chromatin immunoprecipitation array, CD4-positive helper T cell, PMID 19710469
Stat4 interacts with Bcl6 (transcriptional regulation; Bcl6 dna). chromatin immunoprecipitation array, CD4-positive helper T cell, PMID 19710469
Stat4 interacts with Bclaf1 (transcriptional regulation; Bclaf1 dna). chromatin immunoprecipitation array, CD4-positive helper T cell, PMID 19710469
Stat4 interacts with Calr (transcriptional regulation; Calr dna). chromatin immunoprecipitation array, CD4-positive helper T cell, PMID 19710469
Stat4 interacts with Camk2a (transcriptional regulation; Camk2a dna). chromatin immunoprecipitation array, CD4-positive helper T cell, PMID 19710469
Stat4 interacts with Caprin1 (transcriptional regulation; Caprin1 dna). chromatin immunoprecipitation array, CD4-positive helper T cell, PMID 19710469
Stat4 interacts with Car12 (transcriptional regulation; Car12 dna). chromatin immunoprecipitation array, CD4-positive helper T cell, PMID 19710469
Stat4 interacts with Casp1 (transcriptional regulation; Casp1 dna). chromatin immunoprecipitation array, CD4-positive helper T cell, PMID 19710469
Stat4 interacts with Cast (transcriptional regulation; Cast dna). chromatin immunoprecipitation array, CD4-positive helper T cell, PMID 19710469
Stat4 interacts with Ccdc50 (transcriptional regulation; Ccdc50 dna). chromatin immunoprecipitation array, CD4-positive helper T cell, PMID 19710469
Stat4 interacts with Ccdc64 (transcriptional regulation; Ccdc64 dna). chromatin immunoprecipitation array, CD4-positive helper T cell, PMID 19710469
Stat4 interacts with Ccnt2 (transcriptional regulation; Ccnt2 dna). chromatin immunoprecipitation array, CD4-positive helper T cell, PMID 19710469
Stat4 interacts with Cd247 (transcriptional regulation; Cd247 dna). chromatin immunoprecipitation array, CD4-positive helper T cell, PMID 19710469
Stat4 interacts with Cd40lg (transcriptional regulation; Cd40lg dna). chromatin immunoprecipitation array, CD4-positive helper T cell, PMID 19710469
Stat4 interacts with Cd53 (transcriptional regulation; Cd53 dna). chromatin immunoprecipitation array, CD4-positive helper T cell, PMID 19710469
Stat4 interacts with Cdc7 (transcriptional regulation; Cdc7 dna). chromatin immunoprecipitation array, CD4-positive helper T cell, PMID 19710469
Stat4 interacts with Cdh17 (transcriptional regulation; Cdh17 dna). chromatin immunoprecipitation array, CD4-positive helper T cell, PMID 19710469
Stat4 interacts with Cds2 (transcriptional regulation; Cds2 dna). chromatin immunoprecipitation array, CD4-positive helper T cell, PMID 19710469
Stat4 interacts with Cdyl2 (transcriptional regulation; Cdyl2 dna). chromatin immunoprecipitation array, CD4-positive helper T cell, PMID 19710469
Stat4 interacts with Cenpm (transcriptional regulation; Cenpm dna). chromatin immunoprecipitation array, CD4-positive helper T cell, PMID 19710469
Stat4 interacts with Cep128 (transcriptional regulation; Cep128 dna). chromatin immunoprecipitation array, CD4-positive helper T cell, PMID 19710469
Stat4 interacts with Cetn4 (transcriptional regulation; Cetn4 dna). chromatin immunoprecipitation array, CD4-positive helper T cell, PMID 19710469
Stat4 interacts with Chi3l7 (transcriptional regulation; Chi3l7 dna). chromatin immunoprecipitation array, CD4-positive helper T cell, PMID 19710469
Stat4 interacts with Chmp4b (transcriptional regulation; Chmp4b dna). chromatin immunoprecipitation array, CD4-positive helper T cell, PMID 19710469
Stat4 interacts with Chst15 (transcriptional regulation; Chst15 dna). chromatin immunoprecipitation array, CD4-positive helper T cell, PMID 19710469
Stat4 interacts with Chsy1 (transcriptional regulation; Chsy1 dna). chromatin immunoprecipitation array, CD4-positive helper T cell, PMID 19710469
Stat4 interacts with Cish (transcriptional regulation; Cish dna). chromatin immunoprecipitation array, CD4-positive helper T cell, PMID 19710469
Stat4 interacts with Crybb1 (transcriptional regulation; Crybb1 dna). chromatin immunoprecipitation array, CD4-positive helper T cell, PMID 19710469
Stat4 interacts with Csrnp1 (transcriptional regulation; Csrnp1 dna). chromatin immunoprecipitation array, CD4-positive helper T cell, PMID 19710469
Stat4 interacts with Cwc15 (transcriptional regulation; Cwc15 dna). chromatin immunoprecipitation array, CD4-positive helper T cell, PMID 19710469
Stat4 interacts with Cwh43 (transcriptional regulation; Cwh43 dna). chromatin immunoprecipitation array, CD4-positive helper T cell, PMID 19710469
Stat4 interacts with Cxcr2 (transcriptional regulation; Cxcr2 dna). chromatin immunoprecipitation array, CD4-positive helper T cell, PMID 19710469
Stat4 interacts with D11Wsu47e (transcriptional regulation; D11Wsu47e dna). chromatin immunoprecipitation array, CD4-positive helper T cell, PMID 19710469
Stat4 interacts with D11Wsu99e (transcriptional regulation; D11Wsu99e dna). chromatin immunoprecipitation array, CD4-positive helper T cell, PMID 19710469
Stat4 interacts with D1Ertd622e (transcriptional regulation; D1Ertd622e dna). chromatin immunoprecipitation array, CD4-positive helper T cell, PMID 19710469
Stat4 interacts with Dcaf17 (transcriptional regulation; Dcaf17 dna). chromatin immunoprecipitation array, CD4-positive helper T cell, PMID 19710469
Stat4 interacts with Ddr1 (transcriptional regulation; Ddr1 dna). chromatin immunoprecipitation array, CD4-positive helper T cell, PMID 19710469
Stat4 interacts with Dgat1 (transcriptional regulation; Dgat1 dna). chromatin immunoprecipitation array, CD4-positive helper T cell, PMID 19710469
Stat4 interacts with Dgkg (transcriptional regulation; Dgkg dna). chromatin immunoprecipitation array, CD4-positive helper T cell, PMID 19710469
Stat4 interacts with Dnmt3l (transcriptional regulation; Dnmt3l dna). chromatin immunoprecipitation array, CD4-positive helper T cell, PMID 19710469
Stat4 interacts with Dot1l (transcriptional regulation; Dot1l dna). chromatin immunoprecipitation array, CD4-positive helper T cell, PMID 19710469
Stat4 interacts with Dpysl2 (transcriptional regulation; Dpysl2 dna). chromatin immunoprecipitation array, CD4-positive helper T cell, PMID 19710469
Stat4 interacts with Efna5 (transcriptional regulation; Efna5 dna). chromatin immunoprecipitation array, CD4-positive helper T cell, PMID 19710469
Stat4 interacts with Enthd1 (transcriptional regulation; Enthd1 dna). chromatin immunoprecipitation array, CD4-positive helper T cell, PMID 19710469
Stat4 interacts with Epha1 (transcriptional regulation; Epha1 dna). chromatin immunoprecipitation array, CD4-positive helper T cell, PMID 19710469
Stat4 interacts with Ercc1 (transcriptional regulation; Ercc1 dna). chromatin immunoprecipitation array, CD4-positive helper T cell, PMID 19710469
Stat4 interacts with Ergic2 (transcriptional regulation; Ergic2 dna). chromatin immunoprecipitation array, CD4-positive helper T cell, PMID 19710469
Stat4 interacts with Etv6 (transcriptional regulation; Etv6 dna). chromatin immunoprecipitation array, CD4-positive helper T cell, PMID 19710469
Stat4 interacts with Fam114a1 (transcriptional regulation; Fam114a1 dna). chromatin immunoprecipitation array, CD4-positive helper T cell, PMID 19710469
Stat4 interacts with Fam54a (transcriptional regulation; Fam54a dna). chromatin immunoprecipitation array, CD4-positive helper T cell, PMID 19710469
Stat4 interacts with Fam60a (transcriptional regulation; Fam60a dna). chromatin immunoprecipitation array, CD4-positive helper T cell, PMID 19710469
Stat4 interacts with Farsa (transcriptional regulation; Farsa dna). chromatin immunoprecipitation array, CD4-positive helper T cell, PMID 19710469
Stat4 interacts with Fh1 (transcriptional regulation; Fh1 dna). chromatin immunoprecipitation array, CD4-positive helper T cell, PMID 19710469
Stat4 interacts with Fkbp1a (transcriptional regulation; Fkbp1a dna). chromatin immunoprecipitation array, CD4-positive helper T cell, PMID 19710469
Stat4 interacts with Frmd4b (transcriptional regulation; Frmd4b dna). chromatin immunoprecipitation array, CD4-positive helper T cell, PMID 19710469
Stat4 interacts with Furin (transcriptional regulation; Furin dna). chromatin immunoprecipitation array, CD4-positive helper T cell, PMID 19710469
Stat4 interacts with Fut4 (transcriptional regulation; Fut4 dna). chromatin immunoprecipitation array, CD4-positive helper T cell, PMID 19710469
Stat4 interacts with G630016D24Rik (transcriptional regulation; G630016D24Rik dna). chromatin immunoprecipitation array, CD4-positive helper T cell, PMID 19710469
Stat4 interacts with Gabrr3 (transcriptional regulation; Gabrr3 dna). chromatin immunoprecipitation array, CD4-positive helper T cell, PMID 19710469
Stat4 interacts with Gadd45g (transcriptional regulation; Gadd45g dna). chromatin immunoprecipitation array, CD4-positive helper T cell, PMID 19710469
Stat4 interacts with Galnt7 (transcriptional regulation; Galnt7 dna). chromatin immunoprecipitation array, CD4-positive helper T cell, PMID 19710469
Stat4 interacts with Gbp2 (transcriptional regulation; Gbp2 dna). chromatin immunoprecipitation array, CD4-positive helper T cell, PMID 19710469
Stat4 interacts with Gbp7 (transcriptional regulation; Gbp7 dna). chromatin immunoprecipitation array, CD4-positive helper T cell, PMID 19710469
Stat4 interacts with Gcnt3 (transcriptional regulation; Gcnt3 dna). chromatin immunoprecipitation array, CD4-positive helper T cell, PMID 19710469
Stat4 interacts with Gimap4 (transcriptional regulation; Gimap4 dna). chromatin immunoprecipitation array, CD4-positive helper T cell, PMID 19710469
Stat4 interacts with Gimap9 (transcriptional regulation; Gimap9 dna). chromatin immunoprecipitation array, CD4-positive helper T cell, PMID 19710469
Stat4 interacts with Glg1 (transcriptional regulation; Glg1 dna). chromatin immunoprecipitation array, CD4-positive helper T cell, PMID 19710469
Stat4 interacts with Gnai2 (transcriptional regulation; Gnai2 dna). chromatin immunoprecipitation array, CD4-positive helper T cell, PMID 19710469
Stat4 interacts with Gnaq (transcriptional regulation; Gnaq dna). chromatin immunoprecipitation array, CD4-positive helper T cell, PMID 19710469
Stat4 interacts with Gp49a (transcriptional regulation; Gp49a dna). chromatin immunoprecipitation array, CD4-positive helper T cell, PMID 19710469
Stat4 interacts with Gpr112 (transcriptional regulation; Gpr112 dna). chromatin immunoprecipitation array, CD4-positive helper T cell, PMID 19710469
Stat4 interacts with Gpr146 (transcriptional regulation; Gpr146 dna). chromatin immunoprecipitation array, CD4-positive helper T cell, PMID 19710469
Stat4 interacts with Gpr18 (transcriptional regulation; Gpr18 dna). chromatin immunoprecipitation array, CD4-positive helper T cell, PMID 19710469
Stat4 interacts with Gpr33 (transcriptional regulation; Gpr33 dna). chromatin immunoprecipitation array, CD4-positive helper T cell, PMID 19710469
Stat4 interacts with Gpr65 (transcriptional regulation; Gpr65 dna). chromatin immunoprecipitation array, CD4-positive helper T cell, PMID 19710469
Stat4 interacts with Gpx8 (transcriptional regulation; Gpx8 dna). chromatin immunoprecipitation array, CD4-positive helper T cell, PMID 19710469
Stat4 interacts with Gramd1b (transcriptional regulation; Gramd1b dna). chromatin immunoprecipitation array, CD4-positive helper T cell, PMID 19710469
Stat4 interacts with Grk4 (transcriptional regulation; Grk4 dna). chromatin immunoprecipitation array, CD4-positive helper T cell, PMID 19710469
Stat4 interacts with Gsdma (transcriptional regulation; Gsdma dna). chromatin immunoprecipitation array, CD4-positive helper T cell, PMID 19710469
Stat4 interacts with Gypc (transcriptional regulation; Gypc dna). chromatin immunoprecipitation array, CD4-positive helper T cell, PMID 19710469
Stat4 interacts with Hfe (transcriptional regulation; Hfe dna). chromatin immunoprecipitation array, CD4-positive helper T cell, PMID 19710469
Stat4 interacts with Hook2 (transcriptional regulation; Hook2 dna). chromatin immunoprecipitation array, CD4-positive helper T cell, PMID 19710469
Stat4 interacts with Htt (transcriptional regulation; Htt dna). chromatin immunoprecipitation array, CD4-positive helper T cell, PMID 19710469
Stat4 interacts with Icos (transcriptional regulation; Icos dna). chromatin immunoprecipitation array, CD4-positive helper T cell, PMID 19710469
Stat4 interacts with Icosl (transcriptional regulation; Icosl dna). chromatin immunoprecipitation array, CD4-positive helper T cell, PMID 19710469
Stat4 interacts with Ifi205 (transcriptional regulation; Ifi205 dna). chromatin immunoprecipitation array, CD4-positive helper T cell, PMID 19710469
Stat4 interacts with Ifng (physical association; Ifng dna). chromatin immunoprecipitation assay, T-helper 1 cell, spleen, PMID 20620946
Stat4 interacts with Ifng (transcriptional regulation; Ifng dna). chromatin immunoprecipitation array, CD4-positive helper T cell, PMID 19710469
Stat4 interacts with Ift80 (transcriptional regulation; Ift80 dna). chromatin immunoprecipitation array, CD4-positive helper T cell, PMID 19710469
Stat4 interacts with Igtp (transcriptional regulation; Igtp dna). chromatin immunoprecipitation array, CD4-positive helper T cell, PMID 19710469
Stat4 interacts with Ikzf3 (transcriptional regulation; Ikzf3 dna). chromatin immunoprecipitation array, CD4-positive helper T cell, PMID 19710469
Stat4 interacts with Il10 (physical association; Il10 dna). chromatin immunoprecipitation assay, T-helper 1 cell, spleen, PMID 20620946
Stat4 interacts with Il18rap (transcriptional regulation; Il18rap dna). chromatin immunoprecipitation array, CD4-positive helper T cell, PMID 19710469
Stat4 interacts with Il21 (transcriptional regulation; Il21 dna). chromatin immunoprecipitation array, CD4-positive helper T cell, PMID 19710469
Stat4 interacts with Il2ra (transcriptional regulation; Il2ra dna). chromatin immunoprecipitation array, CD4-positive helper T cell, PMID 19710469
Stat4 interacts with Il7r (transcriptional regulation; Il7r dna). chromatin immunoprecipitation array, CD4-positive helper T cell, PMID 19710469
Stat4 interacts with Inpp5b (transcriptional regulation; Inpp5b dna). chromatin immunoprecipitation array, CD4-positive helper T cell, PMID 19710469
Stat4 interacts with Iqsec2 (transcriptional regulation; Iqsec2 dna). chromatin immunoprecipitation array, CD4-positive helper T cell, PMID 19710469
Stat4 interacts with Irf4 (transcriptional regulation; Irf4 dna). chromatin immunoprecipitation array, CD4-positive helper T cell, PMID 19710469
Stat4 interacts with Irf9 (transcriptional regulation; Irf9 dna). chromatin immunoprecipitation array, CD4-positive helper T cell, PMID 19710469
Stat4 interacts with Irgm2 (transcriptional regulation; Irgm2 dna). chromatin immunoprecipitation array, CD4-positive helper T cell, PMID 19710469
Stat4 interacts with Itih5 (transcriptional regulation; Itih5 dna). chromatin immunoprecipitation array, CD4-positive helper T cell, PMID 19710469
Stat4 interacts with Itpripl1 (transcriptional regulation; Itpripl1 dna). chromatin immunoprecipitation array, CD4-positive helper T cell, PMID 19710469
Stat4 interacts with Izumo4 (transcriptional regulation; Izumo4 dna). chromatin immunoprecipitation array, CD4-positive helper T cell, PMID 19710469
Stat4 interacts with Jun (physical association). anti bait coimmunoprecipitation, T cell, lymph node, PMID 14734615; anti bait coimmunoprecipitation, T-lymphocyte cell line, PMID 11801649
Stat4 interacts with Junb (transcriptional regulation; Junb dna). chromatin immunoprecipitation array, CD4-positive helper T cell, PMID 19710469
Stat4 interacts with Jund (transcriptional regulation; Jund dna). chromatin immunoprecipitation array, CD4-positive helper T cell, PMID 19710469
Stat4 interacts with Katnb1 (transcriptional regulation; Katnb1 dna). chromatin immunoprecipitation array, CD4-positive helper T cell, PMID 19710469
Stat4 interacts with Kbtbd11 (transcriptional regulation; Kbtbd11 dna). chromatin immunoprecipitation array, CD4-positive helper T cell, PMID 19710469
Stat4 interacts with Kdm4d (transcriptional regulation; Kdm4d dna). chromatin immunoprecipitation array, CD4-positive helper T cell, PMID 19710469
Stat4 interacts with Kdm5c (transcriptional regulation; Kdm5c dna). chromatin immunoprecipitation array, CD4-positive helper T cell, PMID 19710469
Stat4 interacts with Kdm6b (transcriptional regulation; Kdm6b dna). chromatin immunoprecipitation array, CD4-positive helper T cell, PMID 19710469
Stat4 interacts with Kif3b (transcriptional regulation; Kif3b dna). chromatin immunoprecipitation array, CD4-positive helper T cell, PMID 19710469
Stat4 interacts with Klrc2 (transcriptional regulation; Klrc2 dna). chromatin immunoprecipitation array, CD4-positive helper T cell, PMID 19710469
Stat4 interacts with Klrc3 (transcriptional regulation; Klrc3 dna). chromatin immunoprecipitation array, CD4-positive helper T cell, PMID 19710469
Stat4 interacts with Klrk1 (transcriptional regulation; Klrk1 dna). chromatin immunoprecipitation array, CD4-positive helper T cell, PMID 19710469
Stat4 interacts with Kmo (transcriptional regulation; Kmo dna). chromatin immunoprecipitation array, CD4-positive helper T cell, PMID 19710469
Stat4 interacts with Kpnb1 (transcriptional regulation; Kpnb1 dna). chromatin immunoprecipitation array, CD4-positive helper T cell, PMID 19710469
Stat4 interacts with Krit1 (transcriptional regulation; Krit1 dna). chromatin immunoprecipitation array, CD4-positive helper T cell, PMID 19710469
Stat4 interacts with L2hgdh (transcriptional regulation; L2hgdh dna). chromatin immunoprecipitation array, CD4-positive helper T cell, PMID 19710469
Stat4 interacts with Lag3 (physical association; Lag3 dna). chromatin immunoprecipitation assay, T-helper 1 cell, spleen, PMID 20620946
Stat4 interacts with Lamc1 (transcriptional regulation; Lamc1 dna). chromatin immunoprecipitation array, CD4-positive helper T cell, PMID 19710469
Stat4 interacts with Letm2 (transcriptional regulation; Letm2 dna). chromatin immunoprecipitation array, CD4-positive helper T cell, PMID 19710469
Stat4 interacts with Lhx6 (transcriptional regulation; Lhx6 dna). chromatin immunoprecipitation array, CD4-positive helper T cell, PMID 19710469
Stat4 interacts with Lilrb4 (transcriptional regulation; Lilrb4 dna). chromatin immunoprecipitation array, CD4-positive helper T cell, PMID 19710469
Stat4 interacts with Lpp (transcriptional regulation; Lpp dna). chromatin immunoprecipitation array, CD4-positive helper T cell, PMID 19710469
Stat4 interacts with Lpxn (transcriptional regulation; Lpxn dna). chromatin immunoprecipitation array, CD4-positive helper T cell, PMID 19710469
Stat4 interacts with Lrmp (transcriptional regulation; Lrmp dna). chromatin immunoprecipitation array, CD4-positive helper T cell, PMID 19710469
Stat4 interacts with Lrrc8c (transcriptional regulation; Lrrc8c dna). chromatin immunoprecipitation array, CD4-positive helper T cell, PMID 19710469
Stat4 interacts with Lsm4 (transcriptional regulation; Lsm4 dna). chromatin immunoprecipitation array, CD4-positive helper T cell, PMID 19710469
Stat4 interacts with Ly6a (transcriptional regulation; Ly6a dna). chromatin immunoprecipitation array, CD4-positive helper T cell, PMID 19710469
Stat4 interacts with Ly6i (transcriptional regulation; Ly6i dna). chromatin immunoprecipitation array, CD4-positive helper T cell, PMID 19710469
Stat4 interacts with Lysmd1 (transcriptional regulation; Lysmd1 dna). chromatin immunoprecipitation array, CD4-positive helper T cell, PMID 19710469
Stat4 interacts with Magix (transcriptional regulation; Magix dna). chromatin immunoprecipitation array, CD4-positive helper T cell, PMID 19710469
Stat4 interacts with Mapkapk3 (transcriptional regulation; Mapkapk3 dna). chromatin immunoprecipitation array, CD4-positive helper T cell, PMID 19710469
Stat4 interacts with Matr3 (transcriptional regulation; Matr3 dna). chromatin immunoprecipitation array, CD4-positive helper T cell, PMID 19710469
Stat4 interacts with Mcmbp (transcriptional regulation; Mcmbp dna). chromatin immunoprecipitation array, CD4-positive helper T cell, PMID 19710469
Stat4 interacts with Med22 (transcriptional regulation; Med22 dna). chromatin immunoprecipitation array, CD4-positive helper T cell, PMID 19710469
Stat4 interacts with Med29 (transcriptional regulation; Med29 dna). chromatin immunoprecipitation array, CD4-positive helper T cell, PMID 19710469
Stat4 interacts with Mefv (transcriptional regulation; Mefv dna). chromatin immunoprecipitation array, CD4-positive helper T cell, PMID 19710469
Stat4 interacts with Mettl13 (transcriptional regulation; Mettl13 dna). chromatin immunoprecipitation array, CD4-positive helper T cell, PMID 19710469
Stat4 interacts with Mettl8 (transcriptional regulation; Mettl8 dna). chromatin immunoprecipitation array, CD4-positive helper T cell, PMID 19710469
Stat4 interacts with Mina (transcriptional regulation; Mina dna). chromatin immunoprecipitation array, CD4-positive helper T cell, PMID 19710469
Stat4 interacts with Mllt6 (transcriptional regulation; Mllt6 dna). chromatin immunoprecipitation array, CD4-positive helper T cell, PMID 19710469
Stat4 interacts with Mob3a (transcriptional regulation; Mob3a dna). chromatin immunoprecipitation array, CD4-positive helper T cell, PMID 19710469
Stat4 interacts with Moxd2 (transcriptional regulation; Moxd2 dna). chromatin immunoprecipitation array, CD4-positive helper T cell, PMID 19710469
Stat4 interacts with Mrpl18 (transcriptional regulation; Mrpl18 dna). chromatin immunoprecipitation array, CD4-positive helper T cell, PMID 19710469
Stat4 interacts with Msi1 (transcriptional regulation; Msi1 dna). chromatin immunoprecipitation array, CD4-positive helper T cell, PMID 19710469
Stat4 interacts with Mtrf1 (transcriptional regulation; Mtrf1 dna). chromatin immunoprecipitation array, CD4-positive helper T cell, PMID 19710469
Stat4 interacts with Myd88 (transcriptional regulation; Myd88 dna). chromatin immunoprecipitation array, CD4-positive helper T cell, PMID 19710469
Stat4 interacts with Myo1g (transcriptional regulation; Myo1g dna). chromatin immunoprecipitation array, CD4-positive helper T cell, PMID 19710469
Stat4 interacts with Mzt2 (transcriptional regulation; Mzt2 dna). chromatin immunoprecipitation array, CD4-positive helper T cell, PMID 19710469
Stat4 interacts with Naa16 (transcriptional regulation; Naa16 dna). chromatin immunoprecipitation array, CD4-positive helper T cell, PMID 19710469
Stat4 interacts with Nbr1 (transcriptional regulation; Nbr1 dna). chromatin immunoprecipitation array, CD4-positive helper T cell, PMID 19710469
Stat4 interacts with Ncaph (transcriptional regulation; Ncaph dna). chromatin immunoprecipitation array, CD4-positive helper T cell, PMID 19710469
Stat4 interacts with Ndufv2 (transcriptional regulation; Ndufv2 dna). chromatin immunoprecipitation array, CD4-positive helper T cell, PMID 19710469
Stat4 interacts with Nek8 (transcriptional regulation; Nek8 dna). chromatin immunoprecipitation array, CD4-positive helper T cell, PMID 19710469
Stat4 interacts with Nfil3 (transcriptional regulation; Nfil3 dna). chromatin immunoprecipitation array, CD4-positive helper T cell, PMID 19710469
Stat4 interacts with Nhp2 (transcriptional regulation; Nhp2 dna). chromatin immunoprecipitation array, CD4-positive helper T cell, PMID 19710469
Stat4 interacts with Nsf (transcriptional regulation; Nsf dna). chromatin immunoprecipitation array, CD4-positive helper T cell, PMID 19710469
Stat4 interacts with Nup93 (transcriptional regulation; Nup93 dna). chromatin immunoprecipitation array, CD4-positive helper T cell, PMID 19710469
Stat4 interacts with O3far1 (transcriptional regulation; O3far1 dna). chromatin immunoprecipitation array, CD4-positive helper T cell, PMID 19710469
Stat4 interacts with Obfc1 (transcriptional regulation; Obfc1 dna). chromatin immunoprecipitation array, CD4-positive helper T cell, PMID 19710469
Stat4 interacts with Olfr432 (transcriptional regulation; Olfr432 dna). chromatin immunoprecipitation array, CD4-positive helper T cell, PMID 19710469
Stat4 interacts with Olfr433 (transcriptional regulation; Olfr433 dna). chromatin immunoprecipitation array, CD4-positive helper T cell, PMID 19710469
Stat4 interacts with Olr1 (transcriptional regulation; Olr1 dna). chromatin immunoprecipitation array, CD4-positive helper T cell, PMID 19710469
Stat4 interacts with Osbpl9 (transcriptional regulation; Osbpl9 dna). chromatin immunoprecipitation array, CD4-positive helper T cell, PMID 19710469
Stat4 interacts with Osm (transcriptional regulation; Osm dna). chromatin immunoprecipitation array, CD4-positive helper T cell, PMID 19710469
Stat4 interacts with P2rx3 (transcriptional regulation; P2rx3 dna). chromatin immunoprecipitation array, CD4-positive helper T cell, PMID 19710469
Stat4 interacts with P2rx7 (transcriptional regulation; P2rx7 dna). chromatin immunoprecipitation array, CD4-positive helper T cell, PMID 19710469
Stat4 interacts with Paip2 (transcriptional regulation; Paip2 dna). chromatin immunoprecipitation array, CD4-positive helper T cell, PMID 19710469
Stat4 interacts with Parp11 (transcriptional regulation; Parp11 dna). chromatin immunoprecipitation array, CD4-positive helper T cell, PMID 19710469
Stat4 interacts with Pcna (transcriptional regulation; Pcna dna). chromatin immunoprecipitation array, CD4-positive helper T cell, PMID 19710469
Stat4 interacts with Pdcd4 (transcriptional regulation; Pdcd4 dna). chromatin immunoprecipitation array, CD4-positive helper T cell, PMID 19710469
Stat4 interacts with Pde11a (transcriptional regulation; Pde11a dna). chromatin immunoprecipitation array, CD4-positive helper T cell, PMID 19710469
Stat4 interacts with Pde12 (transcriptional regulation; Pde12 dna). chromatin immunoprecipitation array, CD4-positive helper T cell, PMID 19710469
Stat4 interacts with Pja2 (transcriptional regulation; Pja2 dna). chromatin immunoprecipitation array, CD4-positive helper T cell, PMID 19710469
Stat4 interacts with Pkp3 (transcriptional regulation; Pkp3 dna). chromatin immunoprecipitation array, CD4-positive helper T cell, PMID 19710469
Stat4 interacts with Plac8 (transcriptional regulation; Plac8 dna). chromatin immunoprecipitation array, CD4-positive helper T cell, PMID 19710469
Stat4 interacts with Plagl2 (transcriptional regulation; Plagl2 dna). chromatin immunoprecipitation array, CD4-positive helper T cell, PMID 19710469
Stat4 interacts with Plec (transcriptional regulation; Plec dna). chromatin immunoprecipitation array, CD4-positive helper T cell, PMID 19710469
Stat4 interacts with Plp2 (transcriptional regulation; Plp2 dna). chromatin immunoprecipitation array, CD4-positive helper T cell, PMID 19710469
Stat4 interacts with Plscr1 (transcriptional regulation; Plscr1 dna). chromatin immunoprecipitation array, CD4-positive helper T cell, PMID 19710469
Stat4 interacts with Pmepa1 (transcriptional regulation; Pmepa1 dna). chromatin immunoprecipitation array, CD4-positive helper T cell, PMID 19710469
Stat4 interacts with Pnldc1 (transcriptional regulation; Pnldc1 dna). chromatin immunoprecipitation array, CD4-positive helper T cell, PMID 19710469
Stat4 interacts with Pno1 (transcriptional regulation; Pno1 dna). chromatin immunoprecipitation array, CD4-positive helper T cell, PMID 19710469
Stat4 interacts with Pofut1 (transcriptional regulation; Pofut1 dna). chromatin immunoprecipitation array, CD4-positive helper T cell, PMID 19710469
Stat4 interacts with Pon2 (transcriptional regulation; Pon2 dna). chromatin immunoprecipitation array, CD4-positive helper T cell, PMID 19710469
Stat4 interacts with Ppp1r13b (transcriptional regulation; Ppp1r13b dna). chromatin immunoprecipitation array, CD4-positive helper T cell, PMID 19710469
Stat4 interacts with Ppp1r15b (transcriptional regulation; Ppp1r15b dna). chromatin immunoprecipitation array, T cell, PMID 19710469
Stat4 interacts with Ppp3cc (transcriptional regulation; Ppp3cc dna). chromatin immunoprecipitation array, CD4-positive helper T cell, PMID 19710469
Stat4 interacts with Pram1 (transcriptional regulation; Pram1 dna). chromatin immunoprecipitation array, CD4-positive helper T cell, PMID 19710469
Stat4 interacts with Prdx2 (transcriptional regulation; Prdx2 dna). chromatin immunoprecipitation array, CD4-positive helper T cell, PMID 19710469
Stat4 interacts with Prickle3 (transcriptional regulation; Prickle3 dna). chromatin immunoprecipitation array, CD4-positive helper T cell, PMID 19710469
Stat4 interacts with Prkcq (transcriptional regulation; Prkcq dna). chromatin immunoprecipitation array, CD4-positive helper T cell, PMID 19710469
Stat4 interacts with Prr13 (transcriptional regulation; Prr13 dna). chromatin immunoprecipitation array, CD4-positive helper T cell, PMID 19710469
Stat4 interacts with Prrg4 (transcriptional regulation; Prrg4 dna). chromatin immunoprecipitation array, CD4-positive helper T cell, PMID 19710469
Stat4 interacts with Psmd3 (transcriptional regulation; Psmd3 dna). chromatin immunoprecipitation array, CD4-positive helper T cell, PMID 19710469
Stat4 interacts with Rabgap1l (transcriptional regulation; Rabgap1l dna). chromatin immunoprecipitation array, CD4-positive helper T cell, PMID 19710469
Stat4 interacts with Rap2b (transcriptional regulation; Rap2b dna). chromatin immunoprecipitation array, CD4-positive helper T cell, PMID 19710469
Stat4 interacts with Rbl1 (transcriptional regulation; Rbl1 dna). chromatin immunoprecipitation array, CD4-positive helper T cell, PMID 19710469
Stat4 interacts with Rbm27 (transcriptional regulation; Rbm27 dna). chromatin immunoprecipitation array, CD4-positive helper T cell, PMID 19710469
Stat4 interacts with Rchy1 (transcriptional regulation; Rchy1 dna). chromatin immunoprecipitation array, CD4-positive helper T cell, PMID 19710469
Stat4 interacts with Rgs3 (transcriptional regulation; Rgs3 dna). chromatin immunoprecipitation array, CD4-positive helper T cell, PMID 19710469
Stat4 interacts with Rhoq (transcriptional regulation; Rhoq dna). chromatin immunoprecipitation array, CD4-positive helper T cell, PMID 19710469
Stat4 interacts with Rilpl1 (transcriptional regulation; Rilpl1 dna). chromatin immunoprecipitation array, CD4-positive helper T cell, PMID 19710469
Stat4 interacts with Riok1 (transcriptional regulation; Riok1 dna). chromatin immunoprecipitation array, CD4-positive helper T cell, PMID 19710469
Stat4 interacts with Rmnd5b (transcriptional regulation; Rmnd5b dna). chromatin immunoprecipitation array, CD4-positive helper T cell, PMID 19710469
Stat4 interacts with Rnf157 (transcriptional regulation; Rnf157 dna). chromatin immunoprecipitation array, T cell, PMID 19710469
Stat4 interacts with Rnf31 (transcriptional regulation; Rnf31 dna). chromatin immunoprecipitation array, CD4-positive helper T cell, PMID 19710469
Stat4 interacts with Rnh1 (transcriptional regulation; Rnh1 dna). chromatin immunoprecipitation array, CD4-positive helper T cell, PMID 19710469
Stat4 interacts with Rpl17-ps4 (transcriptional regulation; Rpl17-ps4 dna). chromatin immunoprecipitation array, CD4-positive helper T cell, PMID 19710469
Stat4 interacts with Rpl23a (transcriptional regulation; Rpl23a dna). chromatin immunoprecipitation array, CD4-positive helper T cell, PMID 19710469
Stat4 interacts with Rrp12 (transcriptional regulation; Rrp12 dna). chromatin immunoprecipitation array, CD4-positive helper T cell, PMID 19710469
Stat4 interacts with Rtkn2 (transcriptional regulation; Rtkn2 dna). chromatin immunoprecipitation array, CD4-positive helper T cell, PMID 19710469
Stat4 interacts with Rufy4 (transcriptional regulation; Rufy4 dna). chromatin immunoprecipitation array, CD4-positive helper T cell, PMID 19710469
Stat4 interacts with Samhd1 (transcriptional regulation; Samhd1 dna). chromatin immunoprecipitation array, CD4-positive helper T cell, PMID 19710469
Stat4 interacts with Sbno2 (transcriptional regulation; Sbno2 dna). chromatin immunoprecipitation array, CD4-positive helper T cell, PMID 19710469
Stat4 interacts with Scaf11 (transcriptional regulation; Scaf11 dna). chromatin immunoprecipitation array, CD4-positive helper T cell, PMID 19710469
Stat4 interacts with Scly (transcriptional regulation; Scly dna). chromatin immunoprecipitation array, CD4-positive helper T cell, PMID 19710469
Stat4 interacts with Scrt1 (transcriptional regulation; Scrt1 dna). chromatin immunoprecipitation array, CD4-positive helper T cell, PMID 19710469
Stat4 interacts with Sdf4 (transcriptional regulation; Sdf4 dna). chromatin immunoprecipitation array, CD4-positive helper T cell, PMID 19710469
Stat4 interacts with Sec23ip (transcriptional regulation; Sec23ip dna). chromatin immunoprecipitation array, CD4-positive helper T cell, PMID 19710469
Stat4 interacts with Sema3b (transcriptional regulation; Sema3b dna). chromatin immunoprecipitation array, CD4-positive helper T cell, PMID 19710469
Stat4 interacts with Sema4f (transcriptional regulation; Sema4f dna). chromatin immunoprecipitation array, CD4-positive helper T cell, PMID 19710469
Stat4 interacts with Serpinb9 (transcriptional regulation; Serpinb9 dna). chromatin immunoprecipitation array, CD4-positive helper T cell, PMID 19710469
Stat4 interacts with Sf3a3 (transcriptional regulation; Sf3a3 dna). chromatin immunoprecipitation array, CD4-positive helper T cell, PMID 19710469
Stat4 interacts with Sgms1 (transcriptional regulation; Sgms1 dna). chromatin immunoprecipitation array, CD4-positive helper T cell, PMID 19710469
Stat4 interacts with Sh2d1b2 (transcriptional regulation; Sh2d1b2 dna). chromatin immunoprecipitation array, CD4-positive helper T cell, PMID 19710469
Stat4 interacts with Sigirr (transcriptional regulation; Sigirr dna). chromatin immunoprecipitation array, CD4-positive helper T cell, PMID 19710469
Stat4 interacts with Skap2 (transcriptional regulation; Skap2 dna). chromatin immunoprecipitation array, CD4-positive helper T cell, PMID 19710469
Stat4 interacts with Sla (transcriptional regulation; Sla dna). chromatin immunoprecipitation array, CD4-positive helper T cell, PMID 19710469
Stat4 interacts with Slamf1 (transcriptional regulation; Slamf1 dna). chromatin immunoprecipitation array, CD4-positive helper T cell, PMID 19710469
Stat4 interacts with Slc12a3 (transcriptional regulation; Slc12a3 dna). chromatin immunoprecipitation array, CD4-positive helper T cell, PMID 19710469
Stat4 interacts with Slc1a2 (transcriptional regulation; Slc1a2 dna). chromatin immunoprecipitation array, CD4-positive helper T cell, PMID 19710469
Stat4 interacts with Slc29a2 (transcriptional regulation; Slc29a2 dna). chromatin immunoprecipitation array, CD4-positive helper T cell, PMID 19710469
Stat4 interacts with Smc4 (transcriptional regulation; Smc4 dna). chromatin immunoprecipitation array, CD4-positive helper T cell, PMID 19710469
Stat4 interacts with Snrnp35 (transcriptional regulation; Snrnp35 dna). chromatin immunoprecipitation array, CD4-positive helper T cell, PMID 19710469
Stat4 interacts with Snx10 (transcriptional regulation; Snx10 dna). chromatin immunoprecipitation array, CD4-positive helper T cell, PMID 19710469
Stat4 interacts with Socs3 (physical association; Socs3 dna). chromatin immunoprecipitation assay, T-helper 1 cell, spleen, PMID 20620946
Stat4 interacts with Socs3 (transcriptional regulation; Socs3 dna). chromatin immunoprecipitation array, CD4-positive helper T cell, PMID 19710469
Stat4 interacts with Sos2 (transcriptional regulation; Sos2 dna). chromatin immunoprecipitation array, CD4-positive helper T cell, PMID 19710469
Stat4 interacts with Srebf1 (transcriptional regulation; Srebf1 dna). chromatin immunoprecipitation array, CD4-positive helper T cell, PMID 19710469
Stat4 interacts with Srgn (transcriptional regulation; Srgn dna). chromatin immunoprecipitation array, CD4-positive helper T cell, PMID 19710469
Stat4 interacts with Ssrp1 (transcriptional regulation; Ssrp1 dna). chromatin immunoprecipitation array, CD4-positive helper T cell, PMID 19710469
Stat4 interacts with St6galnac5 (transcriptional regulation; St6galnac5 dna). chromatin immunoprecipitation array, CD4-positive helper T cell, PMID 19710469
Stat4 interacts with St8sia1 (transcriptional regulation; St8sia1 dna). chromatin immunoprecipitation array, CD4-positive helper T cell, PMID 19710469
Stat4 interacts with Stat1 (transcriptional regulation). chromatin immunoprecipitation array, CD4-positive helper T cell, PMID 19710469
Stat4 interacts with Stat3 (transcriptional regulation). chromatin immunoprecipitation array, CD4-positive helper T cell, PMID 19710469
Stat4 interacts with Stat4 (transcriptional regulation). chromatin immunoprecipitation array, CD4-positive helper T cell, PMID 19710469
Stat4 interacts with Stat5a (transcriptional regulation; Stat5a dna). chromatin immunoprecipitation array, CD4-positive helper T cell, PMID 19710469
Stat4 interacts with Stx11 (transcriptional regulation; Stx11 dna). chromatin immunoprecipitation array, CD4-positive helper T cell, PMID 19710469
Stat4 interacts with Surf1 (transcriptional regulation; Surf1 dna). chromatin immunoprecipitation array, CD4-positive helper T cell, PMID 19710469
Stat4 interacts with Surf6 (transcriptional regulation; Surf6 dna). chromatin immunoprecipitation array, CD4-positive helper T cell, PMID 19710469
Stat4 interacts with Taf5 (transcriptional regulation; Taf5 dna). chromatin immunoprecipitation array, CD4-positive helper T cell, PMID 19710469
Stat4 interacts with Tars (transcriptional regulation; Tars dna). chromatin immunoprecipitation array, CD4-positive helper T cell, PMID 19710469
Stat4 interacts with Tbc1d14 (transcriptional regulation; Tbc1d14 dna). chromatin immunoprecipitation array, CD4-positive helper T cell, PMID 19710469
Stat4 interacts with Tbx21 (physical association; Tbx21 dna). chromatin immunoprecipitation assay, T-helper 1 cell, spleen, PMID 20620946
Stat4 interacts with Tbxas1 (transcriptional regulation; Tbxas1 dna). chromatin immunoprecipitation array, CD4-positive helper T cell, PMID 19710469
Stat4 interacts with Tcp1 (transcriptional regulation; Tcp1 dna). chromatin immunoprecipitation array, CD4-positive helper T cell, PMID 19710469
Stat4 interacts with Tctex1d1 (transcriptional regulation; Tctex1d1 dna). chromatin immunoprecipitation array, CD4-positive helper T cell, PMID 19710469
Stat4 interacts with Tefm (transcriptional regulation; Tefm dna). chromatin immunoprecipitation array, T cell, PMID 19710469
Stat4 interacts with Tes (transcriptional regulation; Tes dna). chromatin immunoprecipitation array, CD4-positive helper T cell, PMID 19710469
Stat4 interacts with Tg (transcriptional regulation; Tg dna). chromatin immunoprecipitation array, CD4-positive helper T cell, PMID 19710469
Stat4 interacts with Tgtp1 (transcriptional regulation; Tgtp1 dna). chromatin immunoprecipitation array, CD4-positive helper T cell, PMID 19710469
Stat4 interacts with Themis2 (transcriptional regulation; Themis2 dna). chromatin immunoprecipitation array, CD4-positive helper T cell, PMID 19710469
Stat4 interacts with Thy1 (transcriptional regulation; Thy1 dna). chromatin immunoprecipitation array, CD4-positive helper T cell, PMID 19710469
Stat4 interacts with Tlcd1 (transcriptional regulation; Tlcd1 dna). chromatin immunoprecipitation array, CD4-positive helper T cell, PMID 19710469
Stat4 interacts with Tlr6 (transcriptional regulation; Tlr6 dna). chromatin immunoprecipitation array, CD4-positive helper T cell, PMID 19710469
Stat4 interacts with Tm9sf4 (transcriptional regulation; Tm9sf4 dna). chromatin immunoprecipitation array, CD4-positive helper T cell, PMID 19710469
Stat4 interacts with Tmem106a (transcriptional regulation; Tmem106a dna). chromatin immunoprecipitation array, CD4-positive helper T cell, PMID 19710469
Stat4 interacts with Tmem173 (transcriptional regulation; Tmem173 dna). chromatin immunoprecipitation array, CD4-positive helper T cell, PMID 19710469
Stat4 interacts with Tmem192 (transcriptional regulation; Tmem192 dna). chromatin immunoprecipitation array, CD4-positive helper T cell, PMID 19710469
Stat4 interacts with Tmem52b (transcriptional regulation; Tmem52b dna). chromatin immunoprecipitation array, CD4-positive helper T cell, PMID 19710469
Stat4 interacts with Tnfaip8l2 (transcriptional regulation; Tnfaip8l2 dna). chromatin immunoprecipitation array, CD4-positive helper T cell, PMID 19710469
Stat4 interacts with Tnfrsf4 (transcriptional regulation; Tnfrsf4 dna). chromatin immunoprecipitation array, CD4-positive helper T cell, PMID 19710469
Stat4 interacts with Tnfsf10 (transcriptional regulation; Tnfsf10 dna). chromatin immunoprecipitation array, CD4-positive helper T cell, PMID 19710469
Stat4 interacts with Tom1l2 (transcriptional regulation; Tom1l2 dna). chromatin immunoprecipitation array, CD4-positive helper T cell, PMID 19710469
Stat4 interacts with Tpst2 (transcriptional regulation; Tpst2 dna). chromatin immunoprecipitation array, CD4-positive helper T cell, PMID 19710469
Stat4 interacts with Tpt1 (transcriptional regulation; Tpt1 dna). chromatin immunoprecipitation array, CD4-positive helper T cell, PMID 19710469
Stat4 interacts with Trib2 (transcriptional regulation; Trib2 dna). chromatin immunoprecipitation array, CD4-positive helper T cell, PMID 19710469
Stat4 interacts with Trim16 (transcriptional regulation; Trim16 dna). chromatin immunoprecipitation array, CD4-positive helper T cell, PMID 19710469
Stat4 interacts with Trim71 (transcriptional regulation; Trim71 dna). chromatin immunoprecipitation array, CD4-positive helper T cell, PMID 19710469
Stat4 interacts with Trip4 (transcriptional regulation; Trip4 dna). chromatin immunoprecipitation array, CD4-positive helper T cell, PMID 19710469
Stat4 interacts with Ttc21a (transcriptional regulation; Ttc21a dna). chromatin immunoprecipitation array, CD4-positive helper T cell, PMID 19710469
Stat4 interacts with Ttc39b (transcriptional regulation; Ttc39b dna). chromatin immunoprecipitation array, CD4-positive helper T cell, PMID 19710469
Stat4 interacts with Ttc39c (transcriptional regulation; Ttc39c dna). chromatin immunoprecipitation array, CD4-positive helper T cell, PMID 19710469
Stat4 interacts with Ubb (transcriptional regulation; Ubb dna). chromatin immunoprecipitation array, CD4-positive helper T cell, PMID 19710469
Stat4 interacts with Ube2f (transcriptional regulation; Ube2f dna). chromatin immunoprecipitation array, CD4-positive helper T cell, PMID 19710469
Stat4 interacts with Upk1a (transcriptional regulation; Upk1a dna). chromatin immunoprecipitation array, CD4-positive helper T cell, PMID 19710469
Stat4 interacts with Uqcrc2 (transcriptional regulation; Uqcrc2 dna). chromatin immunoprecipitation array, CD4-positive helper T cell, PMID 19710469
Stat4 interacts with Vrk1 (transcriptional regulation; Vrk1 dna). chromatin immunoprecipitation array, CD4-positive helper T cell, PMID 19710469
Stat4 interacts with Vrk3 (transcriptional regulation; Vrk3 dna). chromatin immunoprecipitation array, CD4-positive helper T cell, PMID 19710469
Stat4 interacts with Wash (transcriptional regulation; Wash dna). chromatin immunoprecipitation array, CD4-positive helper T cell, PMID 19710469
Stat4 interacts with Wbp5 (transcriptional regulation; Wbp5 dna). chromatin immunoprecipitation array, CD4-positive helper T cell, PMID 19710469
Stat4 interacts with Wbp7 (transcriptional regulation; Wbp7 dna). chromatin immunoprecipitation array, CD4-positive helper T cell, PMID 19710469
Stat4 interacts with Wdr92 (transcriptional regulation; Wdr92 dna). chromatin immunoprecipitation array, CD4-positive helper T cell, PMID 19710469
Stat4 interacts with Zbp1 (transcriptional regulation; Zbp1 dna). chromatin immunoprecipitation array, CD4-positive helper T cell, PMID 19710469
Stat4 interacts with Zbtb32 (physical association; Zbtb32 dna). chromatin immunoprecipitation assay, natural killer cell, spleen, PMID 24747678
Stat4 interacts with Zbtb32 (transcriptional regulation; Zbtb32 dna). chromatin immunoprecipitation array, CD4-positive helper T cell, PMID 19710469
Stat4 interacts with Zeb1 (transcriptional regulation; Zeb1 dna). chromatin immunoprecipitation array, CD4-positive helper T cell, PMID 19710469
Stat4 interacts with Zfp1 (transcriptional regulation; Zfp1 dna). chromatin immunoprecipitation array, CD4-positive helper T cell, PMID 19710469
Stat4 interacts with Zfp219 (transcriptional regulation; Zfp219 dna). chromatin immunoprecipitation array, CD4-positive helper T cell, PMID 19710469
Stat4 interacts with Zfp36 (transcriptional regulation; Zfp36 dna). chromatin immunoprecipitation array, CD4-positive helper T cell, PMID 19710469
Stat4 interacts with Zfp414 (transcriptional regulation; Zfp414 dna). chromatin immunoprecipitation array, CD4-positive helper T cell, PMID 19710469
Stat4 interacts with Zfp456 (transcriptional regulation; Zfp456 dna). chromatin immunoprecipitation array, CD4-positive helper T cell, PMID 19710469
Stat4 interacts with Zfp473 (transcriptional regulation; Zfp473 dna). chromatin immunoprecipitation array, CD4-positive helper T cell, PMID 19710469
Stat4 interacts with Zpbp2 (transcriptional regulation; Zpbp2 dna). chromatin immunoprecipitation array, CD4-positive helper T cell, PMID 19710469
Stat4 physically interacts with Ifnar1 (physical interaction). gst pull down, fibrosarcoma cell line, PMID 17095088
Stat4 physically interacts with Jun (physical interaction). coimmunoprecipitation, spleen, PMID 14660657; coimmunoprecipitation, T cell, T-lymphocyte cell line, PMID 11801649
Stat4 physically interacts with Stat4 (physical interaction). gst pull down, fibrosarcoma cell line, PMID 17095088; two hybrid, PMID 17095088; dynamic light scattering, PMID 14704793; two hybrid, PMID 14704793; anti tag coimmunoprecipitation, fibrosarcoma cell line, PMID 14704793
Stub1 interacts with Stat4 (physical association). anti tag coimmunoprecipitation, epithelial cell, embryonic kidney cell line, PMID 26695369
Zbtb33 interacts with Stat4 (physical association; Zbtb33 dna). chromatin immunoprecipitation assay, T-helper 1 cell, spleen, PMID 20620946